Organism: Shewanella baltica OS155
Source: RegPrecise 3
Regulator type: Transcription factor
Regulation mode: repressor
Size: 5 genes in 2 operons
Method: comparative genomics reconstruction; positions are relative to the first gene's start codon

Regulated operons:
- nrdD-nrdG. Sites: GCTCTACATATTGTGT at -80 (score 4.4); TCACTAGATGTAGTGT at -49 (score 5). Genes: nrdD (Sbal_1665): Ribonucleotide reductase of class III (anaerobic), large subunit (EC 1.17.4.2); nrdG (Sbal_1666): Ribonucleotide reductase of class III (anaerobic), activating protein (EC 1.97.1.4).
- nrdA-nrdB-SO2417. Sites: CCTCACTATCTTGTAT at -203 (score 3.7); ACACCATATCTTGTGT at -172 (score 5). Genes: nrdA (Sbal_2059): Ribonucleotide reductase of class Ia (aerobic), alpha subunit (EC 1.17.4.1); nrdB (Sbal_2058): Ribonucleotide reductase of class Ia (aerobic), beta subunit (EC 1.17.4.1); SO2417 (Sbal_2057): Ferredoxin.

Regulon: NrdR regulon
Biological process: Deoxyribonucleotide biosynthesis
Effector: Deoxyribonucleotides
Regulator family: NrdR
Regulator locus tag: Sbal_3161
Regulog: NrdR - Shewanellaceae
